A compound

## Properties
- Formula: C13H12O3
- Exact mass: 216.0786
- Mol weight: 216.23

## Reactions
- S-Adenosyl-L-methionine + 3-Hydroxy-5-methyl-1-naphthoate <=> S-Adenosyl-L-homocysteine + this compound (R10962, EC 2.1.1.302)

## Classification
- Lipids > PK  Polyketides > PK13 Aromatic polyketides > PK1302 Naphthalenes and naphthoquinones

This compound is 3-Methoxy-5-methyl-1-naphthoate.
KEGG compound C20980

## Cross-references
- PubChem: 254741439
